SMAD3-SMAD4-cJun-cFos complex

Organism: Homo sapiens

Subunits:
Proto-oncogene c-Fos (FOS, UniProt P01100). Nuclear phosphoprotein which forms a tight but non-covalently linked complex with the JUN/AP-1 transcription factor. In the heterodimer, FOS and JUN/AP-1 basic regions each seems to interact with symmetrical DNA half sites. On TGF-beta activation, forms a multimeric SMAD3/SMAD4/JUN/FOS complex at the AP1/SMAD-binding site to regulate TGF-beta-mediated signaling. Has a critical function in regulating the development of cells destined to form and maintain the skeleton. It is thought to have an important role in signal transduction, cell proliferation and differentiation. In growing cells, activates phospholipid synthesis, possibly by activating CDS1 and PI4K2A. This activity requires Tyr-dephosphorylation and association with the endoplasmic reticulum.
Transcription factor AP-1 (JUN, UniProt P05412). Transcription factor that recognizes and binds to the enhancer heptamer motif 5'-TGA[CG]TCA-3'. Promotes activity of NR5A1 when phosphorylated by HIPK3 leading to increased steroidogenic gene expression upon cAMP signaling pathway stimulation. Involved in activated KRAS-mediated transcriptional activation of USP28 in colorectal cancer (CRC) cells (PubMed:24623306). Binds to the USP28 promoter in colorectal cancer (CRC) cells (PubMed:24623306).
Mothers against decapentaplegic homolog 3 (SMAD3, UniProt P84022). Receptor-regulated SMAD (R-SMAD) that is an intracellular signal transducer and transcriptional modulator activated by TGF-beta (transforming growth factor) and activin type 1 receptor kinases. Binds the TRE element in the promoter region of many genes that are regulated by TGF-beta and, on formation of the SMAD3/SMAD4 complex, activates transcription. Also can form a SMAD3/SMAD4/JUN/FOS complex at the AP-1/SMAD site to regulate TGF-beta-mediated transcription. Has an inhibitory effect on wound healing probably by modulating both growth and migration of primary keratinocytes and by altering the TGF-mediated chemotaxis of monocytes. This effect on wound healing appears to be hormone-sensitive. Regulator of chondrogenesis and osteogenesis and inhibits early healing of bone fractures. Positively regulates PDPK1 kinase activity by stimulating its dissociation from the 14-3-3 protein YWHAQ which acts as a negative regulator.
Mothers against decapentaplegic homolog 4 (SMAD4, UniProt Q13485). In muscle physiology, plays a central role in the balance between atrophy and hypertrophy. When recruited by MSTN, promotes atrophy response via phosphorylated SMAD2/4. MSTN decrease causes SMAD4 release and subsequent recruitment by the BMP pathway to promote hypertrophy via phosphorylated SMAD1/5/8. Acts synergistically with SMAD1 and YY1 in bone morphogenetic protein (BMP)-mediated cardiac-specific gene expression. Binds to SMAD binding elements (SBEs) (5'-GTCT/AGAC-3') within BMP response element (BMPRE) of cardiac activating regions (By similarity). Common SMAD (co-SMAD) is the coactivator and mediator of signal transduction by TGF-beta (transforming growth factor). Component of the heterotrimeric SMAD2/SMAD3-SMAD4 complex that forms in the nucleus and is required for the TGF-mediated signaling. Promotes binding of the SMAD2/SMAD4/FAST-1 complex to DNA and provides an activation function required for SMAD1 or SMAD2 to stimulate transcription. Component of the multimeric SMAD3/SMAD4/JUN/FOS complex which forms at the AP1 promoter site; required for synergistic transcriptional activity in response to TGF-beta. May act as a tumor suppressor. Positively regulates PDPK1 kinase activity by stimulating its dissociation from the 14-3-3 protein YWHAQ which acts as a negative regulator.